MNXR195102: picornain 3C

Reaction: SRDRHYLVGTV-NH2 (MNXM1137429) + Ac-AKDGGIFAQ (MNXM1137430) = Ac-AKDGGIFAQSRDRHYLVGTV-NH2 (MNXM1137431) + H2O (WATER)
Not balanced or not checked.
Compounds:
- SRDRHYLVGTV-NH2 (MNXM1137429; sabiorkM:32042)
- Ac-AKDGGIFAQ (MNXM1137430; sabiorkM:32043)
- Ac-AKDGGIFAQSRDRHYLVGTV-NH2 (MNXM1137431; sabiorkM:32044)
- H2O (WATER; mnx:WATER), H2O, charge 0, SMILES [H]O[H]
EC numbers: 3.4.22.28 (picornain 3C)

The same reaction in each source database:
- SABIO-RK 15709: H2O + Ac-AKDGGIFAQSRDRHYLVGTV-NH2 = SRDRHYLVGTV-NH2 + Ac-AKDGGIFAQ
